gallate degradation I

Organisms with evidence: Comamonas testosteroni, Pseudomonas putida KT2440, Sphingomonas sp. SYK6
Source: MetaCyc
The source copy stores no step order; order and directions below are inferred from shared metabolites.

Identifier: GALLATE-DEGRADATION-II-PWY
Pathway class: Gallate Degradation
Part of: syringate degradation
Linked pathways: oxaloacetate -> TCA cycle I (prokaryotic)
Expected taxonomic range: Bacteria
Key reactions: gallate dioxygenase
References: PMID 11092855, 12486039, 7142106, 16030014, 21219457, 12769668, 5048285

Summary:
General Background

Gallate and structurally related compounds are widely distributed in nature. Plant lignin and tannins are major sources of these compounds, which are degraded by soil microorganisms as part of the terrestrial carbon cycle. Gallate is also used industrially in inks and paints, and gallate esters are used as food, cosmetics and pharmaceutical antioxidants. Gallate and its derivatives are also of interest in drug development (reviewed in [PMID 12769668].

Gallate and related compounds contain a benzene nucleus and at least 2 phenolic hydroxyl groups. Under aerobic conditions the benzene ring is cleaved by varioius dioxygenases. The benzene nucleus can be cleaved by ortho or meta fission enzymes, leading to different degradation pathways. Several distinct pathways of aerobic aromatic catabolism can be initiated by these dioxygenases, and their distribution among bacteria is complex [Gottschalk86]. Examples of these oxidative pathways are shown in MetaCyc pathways gallate degradation II, methylgallate degradation, protocatechuate degradation I (meta-cleavage pathway), protocatechuate degradation II (ortho-cleavage pathway), and superpathway of aromatic compound degradation via 3-oxoadipate. An anaerobic pathway for gallate degradation is shown in MetaCyc pathway gallate degradation III (anaerobic).

About This Pathway

Gallate dioxygenase is a ring-cleavage dioxygenase found in several gallate-degrading organisms that acts specifically on gallate to produce the keto-tautomer of 4-oxalomesaconate [PMID 16030014, 21219457]. The enzyme shares a common ancestor with protocatechuate 4,5-dioxygenase, and has a two-domain architecture that might have evolved from the fusion of the large and small subunits of the latter. In some organisms, such as Comamonas testosteroni, it has been shown that protocatechuate 4,5-dioxygenase can catalyze the same reaction, although with lower efficiency [PMID 5048285].

The product of the ring cleavage is the keto tautomer of 4-oxalomesaconate, (1E)-4-oxobut-1-ene-1,2,4-tricarboxylate [PMID 21219457]. While it can form the enol form, (1Z,3Z)-4-hydroxybuta-1,3-diene-1,2,4-tricarboxylate, spontaneously, it has been shown that in Pseudomonas putida KT2440 a dedicated enzyme, 4-oxalomesaconate tautomerase, catalyzes this conversion [PMID 21219457].

The enol form is the substrate for 4-oxalomesaconate hydratase [PMID 11092855], and the product of this enzyme, 2-hydroxy-4-oxobutane-1,2,4-tricarboxylate, is cleaved by an aldolase to oxaloacetate and pyruvate, which enter central metabolism [PMID 12486039].

Fluorescent pseudomonads, such as Pseudomonas putida, can also cleave gallate by the ortho cleavage enzyme protocatechuate 3,4-dioxygenase, resulting in formation of the lactone 2-pyrone-4,6-dicarboxylate (see MetaCyc pathway gallate degradation II).

Reaction steps:
1. gallate + oxygen => (1E)-4-oxobut-1-ene-1,2,4-tricarboxylate + 2 H+ (EC 1.13.11.57; GALLATE-DIOXYGENASE-RXN)
   enzyme: gallate dioxygenase [Pseudomonas putida], encoded by gllA (PP_2518); cofactors: Fe2+
   enzyme: gallate dioxygenase [Sphingomonas sp. SYK6], encoded by desB (Q5NTE5); cofactors: Fe2+
   enzyme: gallate dioxygenase [Comamonas testosteroni], encoded by PmdA (Q8RNY0) + PmdB (Q8RNX9)
2. (1E)-4-oxobut-1-ene-1,2,4-tricarboxylate <=> (1E,3E)-4-hydroxybuta-1,3-diene-1,2,4-tricarboxylate (EC 5.3.2.8; RXN-9983; spontaneous)
   enzyme: 4-oxalomesaconate tautomerase [Pseudomonas putida], encoded by gllD (PP_2513)
3. (1E,3E)-4-hydroxybuta-1,3-diene-1,2,4-tricarboxylate + H2O <=> 2-hydroxy-4-oxobutane-1,2,4-tricarboxylate (EC 4.2.1.83; RXN-2463)
   enzyme: 4-oxalomesaconate hydratase [Sphingomonas sp. SYK6], encoded by ligJ (SLG_12520); activated by L-cysteine; inhibited by Hg2+
   enzyme: 4-carboxy-2-hydroxymuconate hydratase [Comamonas testosteroni], encoded by pmdE (Q93PS9)
   enzyme: 4-oxalmesaconate hydratase [Pseudomonas putida], encoded by gllB (PP_2515); cofactors: Zn2+; located in cytosol
   enzyme: 4-oxalomesaconate hydratase [Pseudomonas straminea], encoded by proH (Q9AQI1); inhibited by copper sulfate, Hg2+, Zn2+, p-chloromercuribenzoate
4. 2-hydroxy-4-oxobutane-1,2,4-tricarboxylate <=> pyruvate + oxaloacetate (EC 4.1.3.17; RXN-2464)
   enzyme: 4-carboxy-4-hydroxy-2-oxoadipate aldolase [Pseudomonas putida], encoded by galC (PP_2514); cofactors: Mn2+, Mg2+; inhibited by oxaloacetate (noncompetitive)
   enzyme: 4-carboxy-4-hydroxy-2-oxoadipate aldolase [Comamonas testosteroni], encoded by pmdF (Q93PS8)
   enzyme: 4-oxalocitramalate aldolase [Pseudomonas straminea], encoded by proA (Q9AQI0); cofactors: Mg2+; inhibited by oxaloacetate (competitive), p-chloromercuribenzoate, Hg2+
   enzyme: 4-oxalocitramalate aldolase [Sphingomonas sp. SYK6], encoded by ligK (SLG_12550); cofactors: Mg2+; inhibited by Hg2+, oxaloacetate (competitive), N-ethylmaleimide
   enzyme: 4-hydroxy-4-methyl-2-oxoglutarate aldolase [Pseudomonas putida], encoded by gllC

Genes (14): gllA, desB, PmdA, PmdB, gllD, ligJ, pmdE, gllB, proH, galC, pmdF, proA, ligK, gllC
